A KEGG ortholog group

[Pathways]
Two-component system (map02020)

[Functional classification]
KEGG Orthology (KO) > Brite Hierarchies > Protein families: signaling and cellular processes > Two-component system
Two-component system > OmpR family > SasA-RpaAB (circadian timing mediating)

The ortholog described above: two-component system, OmpR family, response regulator RpaA
KEGG ortholog K10697
Symbol: rpaA

[Genes in model organisms]
Synechocystis sp. PCC 6803: slr0115

[Cross-references]
COG: COG0745
GO: 0000156

[References]
Ashby MK and Mullineaux CW. Cyanobacterial ycf27 gene products regulate energy transfer from phycobilisomes to photosystems I and II. FEMS Microbiol Lett 181:253-60 (1999) doi:10.1111/j.1574-6968.1999.tb08852.x
